Text mining of the figure suggests these Homo sapiens genes: RAF1, GNAQ, PRKCQ, GNA11, PLCD4, PLCZ1, ARAF, PRKD3, GNA15, PRKCB, PRKCD, PLCD1, PRKCA, MAPK1, MAPK3, NMUR1, PLCB4, PRKCZ, GNA14, MAP2K1, PRKCI, PLCB3, PLCB2, NRAS, PLCE1, PRKCE, PRKCG, PRKCH, BRAF, HRAS, KRAS, PLCG1, PLCG2, PLCD3, PLCB1

Caption: Schematic representation of GNAQ (encodes for Gαq) signaling via RAS/ERK pathway.
Paper: Epileptogenesis in neurocutaneous disorders with focus in Sturge Weber syndrome. Anna Pinto, et al. F1000Res. 2016;5:F1000 Faculty Rev-370. PMC4805158, F1
Pathway figure: GNAQ (encodes for GAq) signaling via RAS/ERK pathway
